MNXR157577: Galactolipid galactosyltransferase(20:5(5Z,8Z,11Z,14Z,17Z)/16:2(9Z,12Z))

Reaction: 1,2-Diacyl-sn-glycerol(18:1(9Z)/16:3(6Z,9Z,12Z)) + Digalactosyl-diacylglycerol(20:5(5Z,8Z,11Z,14Z,17Z)/16:2(9Z,12Z)) = 1,2-Diacyl-3-O-galactosyl-sn-glycerol(18:1(9Z)/16:3(6Z,9Z,12Z)) + 1,2-Diacyl-3-O-galactosyl-sn-glycerol(20:5(5Z,8Z,11Z,14Z,17Z)/16:2(9Z,12Z))
Not balanced or not checked.

The same reaction in each source database:
- BiGG GGGT_EPA_HDDE_15_h (Galactolipid galactosyltransferase(20:5(5Z,8Z,11Z,14Z,17Z)/16:2(9Z,12Z))): Digalactosyl-diacylglycerol(20:5(5Z,8Z,11Z,14Z,17Z)/16:2(9Z,12Z)) + 1,2-Diacyl-sn-glycerol(18:1(9Z)/16:3(6Z,9Z,12Z)) = 1,2-Diacyl-3-O-galactosyl-sn-glycerol(20:5(5Z,8Z,11Z,14Z,17Z)/16:2(9Z,12Z)) + 1,2-Diacyl-3-O-galactosyl-sn-glycerol(18:1(9Z)/16:3(6Z,9Z,12Z))
